Reaction: O2 + 1,2-Dihydroxyhex-1-en-3-one <-> Formate + Butanoate + Carbon monoxide (SABIO-RK)
MetaNetX Reaction: MNXR172655

Klebsiella oxytoca: acireductone dioxygenase (Ni2+-requiring) (EC 1.13.11.53), mtnD (Q9ZFE7). Source: Mechanistic studies of two dioxygenases in the methionine salvage pathway of Klebsiella pneumoniae (PMID 11371200).
  1,2-Dihydroxyhex-1-en-3-one + O2 => Formate + Carbon monoxide + Butanoate; cofactor Ni2+; rate law Sequential; recombinant; pH 7.5, 25 °C; concentration(unknown compound) 0.001 mg/ml, Km(1,2-Dihydroxyhex-1-en-3-one) 5e-05 M, Km(O2) 0.00011 M, Kd(1,2-Dihydroxyhex-1-en-3-one) 2.5e-08 M, kcat 500 s^-1